DosR regulon
Mycobacterium tuberculosis H37Rv, CollecTF

Regulator gene: I6XGD8

Activated targets (3):
- RVBD_1738: site TTAGGGCCGGAAGTCCCCAA at NC_018143.1:1965468-1965487, DNAse footprinting, EMSA, GFP Promoter Fusion, Immuno-Precipitation, Primer Extension assay, Site directed mutagenesis, PMID 18502855; site TGGCGGACGAATGACCCCAG at NC_018143.1:1965508-1965527, DNAse footprinting, EMSA, GFP Promoter Fusion, Immuno-Precipitation, Primer Extension assay, Site directed mutagenesis, PMID 18502855; site GCCGGGACTTCAGGCCCTAT at NC_018143.1:1965530-1965549, DNAse footprinting, EMSA, GFP Promoter Fusion, Immuno-Precipitation, Primer Extension assay, Site directed mutagenesis, PMID 18502855
- RVBD_2031c: site TGGGGACCATTGACCCTG at NC_018143.1:2279061-2279078, Beta-gal reporter assay, DNAse footprinting, GFP Promoter Fusion, Primer Extension assay, qRT-PCR [RNA], Site directed mutagenesis, PMID 18391009; site GCGGGCCATTTGTCCGCG at NC_018143.1:2279026-2279043, Beta-gal reporter assay, DNAse footprinting, GFP Promoter Fusion, Primer Extension assay, qRT-PCR [RNA], Site directed mutagenesis, PMID 18391009; site TAGGGACAGAAGTCCCCG at NC_018143.1:2279004-2279021, Beta-gal reporter assay, DNAse footprinting, GFP Promoter Fusion, Primer Extension assay, qRT-PCR [RNA], Site directed mutagenesis, PMID 18391009; site TCGGGGACTTCTGTCCCTAG at NC_018143.1:2279003-2279022, EMSA, Luciferase reporter assay, Motif-discovery, Primer Extension assay, Site directed mutagenesis, PMID 12694625; site ACAGGGTCAATGGTCCCCAA at NC_018143.1:2279060-2279079, EMSA, Luciferase reporter assay, Motif-discovery, Primer Extension assay, Site directed mutagenesis, PMID 12694625
- RVBD_3134c: site GTGGGGACCAACGCCCCTGG at NC_018143.1:3500819-3500838, DNAse footprinting, EMSA, GFP Promoter Fusion, Primer Extension assay, Site directed mutagenesis, PMID 18359816; site ATAAGGACTAACGGCCCTCA at NC_018143.1:3500840-3500859, DNAse footprinting, EMSA, GFP Promoter Fusion, Primer Extension assay, Site directed mutagenesis, PMID 18359816; site ACCTGGACGAGCCACCCGTG at NC_018143.1:3500911-3500930, Consensus search, EMSA, GFP Promoter Fusion, Primer Extension assay, PMID 16339949; site ACGGGATGTATCCGCCCCAG at NC_018143.1:3500761-3500780, Consensus search, EMSA, GFP Promoter Fusion, Primer Extension assay, PMID 16339949; site GGTCGGCCTTATGCCCCGTG at NC_018143.1:3500348-3500367, Consensus search, EMSA, GFP Promoter Fusion, Primer Extension assay, PMID 16339949; site TGCGGGTGGATCGGGCCATC at NC_018143.1:3500084-3500103, Consensus search, EMSA, GFP Promoter Fusion, Primer Extension assay, PMID 16339949
